Protein complexes predicted from mass spectrometry experiments, hu.MAP 3.0, confidence level 6 of 6 (1 is the highest)
Organism: Homo sapiens

Complex 14365.1: TOP2B, ORC1, MDC1, PHIP, SCAPER, BRWD1, ZNF451
Complex 14366.1: LYZL6, SEMG1, SEMG2, SYT16, MSS51, Q6ZV77, OTOP1, MTIF3, SLC22A13
Complex 14367.1: UTY, KMT2D, PAXIP1, PAGR1, MTIF3
Complex 14368.1: PF4, ETFRF1, C8orf82
Complex 14369.1: F13A1, CLEC3B, ALOX15, CASP1, CARD16, CASP12, PLIN2
Complex 14370.1: DPYSL4, PLCG1, MAP4K2
Complex 14371.1: GSTZ1, BPHL, PLA2G4D, NMNAT3
Complex 14372.1: SLITRK3, PLCB1
Complex 14373.1: CCNL2, SAP30BP, CCNL1, CDK11A
Complex 14374.1: FOXS1, CAMTA2, RAB40AL, SPTB, PSME3, RSRP1, PSME3IP1, MRPL36, TP53TG5
Complex 14375.1: GXYLT2, BST1, SLC24A3, OR14J1
Complex 14376.1: CRP, PDGFRA, SCGB2A2, CHST3, C1orf54
Complex 14377.1: FOXD2, MEGF6, FBN3
Complex 14378.1: ARPC4-TTLL3, PTPN5, ZNF547, TTLL3
Complex 14379.1: RSPH10B2, THOC3, ALPK1
Complex 14380.1: ARIH2, RAB40AL, SPTB, RAB40A
Complex 14381.1: HLCS, TMC7, TBC1D20
Complex 14382.1: MEGF6, FBN3
Complex 14383.1: DCTD, FXR2
Complex 14384.1: ZGRF1, PPP2R3C
Complex 14385.1: GPR137B, SMC2, NCAPD3, NCAPH, NCAPD2, NCAPH2, NCAPG2, NCAPG, SMC4
Complex 14386.1: CHAD, LRRTM2, SLITRK5, OGN, GPC3, LRRTM3, SLITRK4, CNPY4, RXFP2, CNPY3
Complex 14387.1: BCHE, TAL1, NPNT
Complex 14388.1: SEMA3E, GLDC, CREG2
Complex 14389.1: KAT6A, SAP30BP, CCNL1, CDK11A
Complex 14390.1: SHCBP1, ZNF563, ASIC5
Complex 14391.1: TRIM24, ZNF253, SPIN3, ZNF324B
Complex 14392.1: P0DTE8, MYL2, MYL5
Complex 14393.1: PITX2, IER2, ZBTB40
Complex 14394.1: RAMP1, CALCRL, SMIM20, PIGL
Complex 14395.1: APEH, Q8N743
Complex 14396.1: SNPH, SYBU
Complex 14397.1: TXNDC17, DNAI1
Complex 14398.1: G6PD, CD96
Complex 14399.1: UBL3, IFNB1, KIT, IFNAR1, EPHA3, RGS9BP, MARCHF1, CD320, MOSPD1, EDAR, TMEM98
Complex 14400.1: JAK2, ARHGAP18
Complex 14401.1: KCNAB3, KCNA3, KCNAB2, KCNAB1, HDAC6
Complex 14402.1: PCDH17, SGCE, CA12, PRTG, CDC50B, CDHR1, JAM3
Complex 14403.1: CACNB4, BIN1, CACNB3, CACNB1, CACNB2, CBARP, RBMXL3
Complex 14404.1: ARHGAP4, CCDC122, FAM167A, TSGA10, NYNRIN
